Relations of Homo sapiens SNORD37 in Comparative Toxicogenomics Database, through Pathway Commons

SNORD37 is affected by DDT [PMID 25014179]; benzo[a]pyrene [PMID 27901495]; valproic acid [PMID 29154799]; versicolorin A [PMID 32106047].